MED16, mediator complex subunit 16 (Homo sapiens)

Lipid-related gene in the LIPID MAPS Proteome Database (LMP002483). Gene ID 10025. UniProt Q9Y2X0.

Synonyms: DRIP92; THRAP5; TRAP95
Map Location: 19p13.3
Function: Component of the Mediator complex, a coactivator involved in the regulated transcription of nearly all RNA polymerase II-dependent genes. Mediator functions as a bridge to convey information from gene-specific regulatory proteins to the basal RNA polymerase II transcription machinery. Mediator is recruited to promoters by direct interactions with regulatory proteins and serves as a scaffold for the assembly of a functional preinitiation complex with RNA polymerase II and the general transcription factors. {ECO
Similarity: Belongs to the Mediator complex subunit 16 family.
Similarity: Contains 5 WD repeats. {ECO
Subcellular Location: Nucleus .
Subunit: Component of the Mediator complex, which is composed of MED1, MED4, MED6, MED7, MED8, MED9, MED10, MED11, MED12, MED13, MED13L, MED14, MED15, MED16, MED17, MED18, MED19, MED20, MED21, MED22, MED23, MED24, MED25, MED26, MED27, MED29, MED30, MED31, CCNC, CDK8 and CDC2L6/CDK11. The MED12, MED13, CCNC and CDK8 subunits form a distinct module termed the CDK8 module. Mediator containing the CDK8 module is less active than Mediator lacking this module in supporting transcriptional activation. Individual preparations of the Mediator complex lacking one or more distinct subunits have been variously termed ARC, CRSP, DRIP, PC2, SMCC and TRAP. {ECO
KEGG pathways: Thyroid hormone signaling pathway
Reactome pathways: PPARA activates gene expression; Regulation of lipid metabolism by Peroxisome proliferator-activated receptor alpha (PPARalpha); Transcriptional regulation of white adipocyte differentiation
GO function: catalytic activity (IEA); receptor activity (IDA); thyroid hormone receptor binding (IDA); thyroid hormone receptor coactivator activity (IDA); transcription coactivator activity (TAS); transcription cofactor activity (IDA); vitamin D receptor binding (NAS)
GO process: androgen receptor signaling pathway (IDA); gene expression (TAS); intracellular steroid hormone receptor signaling pathway (IDA); positive regulation of receptor activity (IDA); positive regulation of transcription, DNA-templated (IDA); regulation of transcription from RNA polymerase II promoter (NAS); transcription from RNA polymerase II promoter (TAS); transcription initiation from RNA polymerase II promoter (IDA)
GO component: mediator complex (IDA); membrane (IDA); nucleoplasm (TAS); nucleus (NAS)
Domains: Mediator complex, subunit Med16; Soluble quinoprotein glucose/sorbosone dehydrogenase; WD40-repeat-containing domain; WD40/YVTN repeat-like-containing domain; WD40_repeat